8-epidiosbulbin E acetate
Mus musculus, Comparative Toxicogenomics Database, MeSH C534602

8-epidiosbulbin E acetate results in decreased expression of mRNA:
- Abcc2, Baat, Cyp2e1, Cyp3a25, Cyp7a1, Fh1, Idh2, Slco1a4, Ugt1a1 (PMID 31626840)

8-epidiosbulbin E acetate results in decreased expression of protein:
- Abcb11, Abcc3, Cyp7a1, Cyp8b1, Slc10a1 (PMID 31626840)

8-epidiosbulbin E acetate results in increased expression of mRNA:
- Ada (PMID 31626840)

8-epidiosbulbin E acetate results in increased expression of protein:
- Cyp1a1 (PMID 31626840)

8-epidiosbulbin E acetate results in increased activity of protein:
- Gpt (PMID 31626840)

Effects on cell and tissue processes:
- 8-epidiosbulbin E acetate results in increased alkaline phosphatase activity, in Serum (PMID 31626840)
- 8-epidiosbulbin E acetate affects bile acid metabolic process, in Liver (PMID 31626840)
- [8-epidiosbulbin E acetate affects bile acid metabolic process] which results in decreased abundance of Chenodeoxycholic Acid, in Liver (PMID 31626840)
- [8-epidiosbulbin E acetate affects bile acid metabolic process] which results in increased abundance of Cholic Acid, in Liver (PMID 31626840)
- [8-epidiosbulbin E acetate affects bile acid metabolic process] which results in increased abundance of Taurocholic Acid, in Liver (PMID 31626840)
- 8-epidiosbulbin E acetate results in increased L-aspartate:2-oxoglutarate aminotransferase activity, in Serum (PMID 31626840)
- 8-epidiosbulbin E acetate metabolite results in increased protein modification process, in Liver (PMID 32347100)
